# T-box(Thr) regulon

Organism: Streptococcus agalactiae 2603V/R
Source: RegPrecise 3
Regulator type: RNA regulatory element
Size: 1 genes in 1 operons
Method: comparative genomics reconstruction; positions are relative to the first gene's start codon

Regulated operons:
- thrS. Element: TAAAAAATGAAGACA... at -406 (score 65.9). Genes: thrS (SAG0711): Threonyl-tRNA synthetase (EC 6.1.1.3).

Biological process: Amino acid metabolism
Effector: Thr-tRNA
Regulator family: RF00230
Regulog: T-box(Thr) - Streptococcaceae
